Organism: Homo sapiens

Regulation collected from pathway and interaction resources:
AR (Androgen receptor) regulates transcription of [this gene product] [HTRIdb; PMID 20610535]

Intercellular roles and location: cell surface, intracellular, plasma membrane, receptor, transmembrane, transporter

Target: SLC24A4
Identifier: Q8NFF2
Protein name: Sodium/potassium/calcium exchanger 4